IMP biosynthesis via de novo pathway in Aeromonas salmonicida (strain A449)

Class: Purine metabolism

Sub-pathway: 5-amino-1-(5-phospho-D-ribosyl)imidazole-4-carboxamide from 5-amino-1-(5-phospho-D-ribosyl)imidazole-4-carboxylate
Step 1 of 2: Phosphoribosylaminoimidazole-succinocarboxamide synthase, gene purC (ASA_3394), UniProt A4SR47, EC 6.3.2.6
  5-amino-1-(5-phospho-D-ribosyl)imidazole-4-carboxylate + L-aspartate + ATP = (2S)-2-[5-amino-1-(5-phospho-beta-D-ribosyl)imidazole-4-carboxamido]succinate + ADP + phosphate + 2 H(+) [RHEA:22628]
  Evidence for the pathway: by sequence model

Sub-pathway: 5-formamido-1-(5-phospho-D-ribosyl)imidazole-4-carboxamide from 5-amino-1-(5-phospho-D-ribosyl)imidazole-4-carboxamide (10-formyl THF route)
Step 1 of 1: Bifunctional purine biosynthesis protein PurH, gene purH (ASA_3451), UniProt A4SR98, EC 2.1.2.3, 3.5.4.10
  (6R)-10-formyltetrahydrofolate + 5-amino-1-(5-phospho-beta-D-ribosyl)imidazole-4-carboxamide = 5-formamido-1-(5-phospho-D-ribosyl)imidazole-4-carboxamide + (6S)-5,6,7,8-tetrahydrofolate [RHEA:22192]
  IMP + H2O = 5-formamido-1-(5-phospho-D-ribosyl)imidazole-4-carboxamide [RHEA:18445]
  Evidence for the pathway: by sequence model

Sub-pathway: IMP from 5-formamido-1-(5-phospho-D-ribosyl)imidazole-4-carboxamide
Step 1 of 1: Bifunctional purine biosynthesis protein PurH, gene purH (ASA_3451), UniProt A4SR98, EC 2.1.2.3, 3.5.4.10
  (6R)-10-formyltetrahydrofolate + 5-amino-1-(5-phospho-beta-D-ribosyl)imidazole-4-carboxamide = 5-formamido-1-(5-phospho-D-ribosyl)imidazole-4-carboxamide + (6S)-5,6,7,8-tetrahydrofolate [RHEA:22192]
  IMP + H2O = 5-formamido-1-(5-phospho-D-ribosyl)imidazole-4-carboxamide [RHEA:18445]
  Evidence for the pathway: by sequence model

Sub-pathway: N(2)-formyl-N(1)-(5-phospho-D-ribosyl)glycinamide from N(1)-(5-phospho-D-ribosyl)glycinamide (formate route)
Step 1 of 1: Formate-dependent phosphoribosylglycinamide formyltransferase, gene purT (ASA_2181), UniProt A4SMX4, EC 6.3.1.21
  N(1)-(5-phospho-beta-D-ribosyl)glycinamide + formate + ATP => N(2)-formyl-N(1)-(5-phospho-beta-D-ribosyl)glycinamide + ADP + phosphate + H(+) [RHEA:24829]
  Evidence for the pathway: by sequence model

Sub-pathway: 5-amino-1-(5-phospho-D-ribosyl)imidazole from N(2)-formyl-N(1)-(5-phospho-D-ribosyl)glycinamide
Step 2 of 2: Phosphoribosylformylglycinamidine cyclo-ligase, gene purM (ASA_1510), UniProt A4SL28, EC 6.3.3.1
  2-formamido-N(1)-(5-O-phospho-beta-D-ribosyl)acetamidine + ATP = 5-amino-1-(5-phospho-beta-D-ribosyl)imidazole + ADP + phosphate + H(+) [RHEA:23032]
  Location: Cytoplasm
  Evidence for the pathway: by sequence model
